2-methylketone biosynthesis (MetaCyc pathway; reactions matched in BKMS-react)

- 3-oxolaurate decarboxylase (EC 4.1.1.56): 3-oxododecanoate = 2-undecanone + CO2
   note: natural substrates
   ids: KEGG R03747; MetaCyc 3-OXOLAURATE-DECARBOXYLASE-RXN; BRENDA BR316
-  (EC 3.1.2): 3-oxotetradecanoyl-[acp] + H2O = 3-oxo-myristate + soluble [acyl-carrier protein] + H+
   note: natural substrates, generic, protein
   ids: MetaCyc RXN-15280
-  (EC 3.1.2): 3-oxododecanoyl-[acp] + H2O = 3-oxo-dodecanoate + soluble [acyl-carrier protein] + H+
   note: natural substrates, generic, protein
   ids: MetaCyc RXN-15281
-  (EC 3.1.2): 3-oxohexadecanoyl-[acp] + H2O = 3-oxo-palmitate + soluble [acyl-carrier protein] + H+
   note: natural substrates, generic, protein
   ids: MetaCyc RXN-15282
- 3-oxolaurate decarboxylase (EC 4.1.1.56): 3-oxo-myristate + H+ = 2-tridecanone + CO2
   note: The inherently unstable 3-ketoacids undergo spontaneous decarboxylation in low rates, increased accumulation of straight chain methyketones in glandular trichomes of tomato indicate enzymatic decarboxylation, as shown in this study |CITS: [20605911]|.; natural substrates
   ids: MetaCyc RXN-11669
- 3-oxolaurate decarboxylase (EC 4.1.1.56): 3-oxo-palmitate + H+ = 2-pentadecanone + CO2
   note: natural substrates
   ids: MetaCyc RXN-15283
Gene names in square brackets are Swiss-Prot proteins with that EC number.